A compound

Properties:
  Formula: C11H16N5O6P(C5H8O5PR)n(C5H8O5PR)n

Reactions:
  S-Adenosyl-L-methionine + DNA adenine <=> S-Adenosyl-L-homocysteine + this compound (R02961, EC 2.1.1.72)
  this compound + 2-Oxoglutarate + Oxygen <=> DNA adenine + Formaldehyde + Succinate + CO2 (R11345, EC 1.14.11.51)

This compound is DNA 6-methylaminopurine.
KEGG compound C03391
Also called: N6-Methyladenine in DNA

Comment:
  Generic compound in reaction hierarchy

Cross-references:
  PubChem: 6222
  ChEBI: 16293
